Effects of MSC-Exos on glycolysis and renal fibrosis
Bone marrow mesenchymal stem cell-derived exosomal miR-21a-5p alleviates renal fibrosis by attenuating glycolysis by targeting PFKM. Shihao Xu, et al. Cell Death Dis. 2022 Oct;13(10):876. PMC9576726, F7

In the process of renal fibrosis, TECs undergo a metabolic shift to aerobic glycolysis, and MSC-Exos are able to attenuate renal fibrosis by inhibiting glycolysis in TECs via the miR-21a-5p/PFKM pathway. The schematic diagram was created by biorender.com.

Possible Homo sapiens genes, matched automatically to the figure's text: MSC, PFKM, TEC
